Formononetin 7-O-(6-O-malonyl-beta-D-glucoside)
KEGG compound C16222
Also called: Formononetin 7-O-glucoside-6''-O-malonate

## Properties
* Formula: C25H24O12
* Exact mass: 516.1268
* Mol weight: 516.45

## Reactions
* Ononin + Malonyl-CoA <=> Formononetin 7-O-(6-O-malonyl-beta-D-glucoside) + CoA (R07731, EC 2.3.1.115)
* Formononetin 7-O-(6-O-malonyl-beta-D-glucoside) <=> Ononin (R07732)

## Pathways
* Isoflavonoid biosynthesis (map00943)

## Classification
* Lipids > PK  Polyketides > PK12 Flavonoids > PK1205 Isoflavonoids
* Phytochemical compounds > Flavonoids > Isoflavonoids > Isoflavones
* Glycosides > O-glycosides > Flavonoid glycosides > Isoflavones
* Dietary phytochemicals [br08012.html] > Flavonoids

## Cross-references
* PubChem: 47205530
* LIPIDMAPS: LMPK12050020
* KNApSAcK: C00010083
* NIKKAJI: J642.114H
